Pathway figure: Toll-like receptor (TLR) signaling
Paper: Toll-like receptor signaling: a critical modulator of cell survival and ischemic injury in the heart. Wei Chao. Am J Physiol Heart Circ Physiol. 2009 Jan;296(1):H1-H12. PMC2637783, Fig. 1
Candidate Homo sapiens genes, from OCR of the figure and alias matching: TLR5, TLR1, TLR8, TLR7, TLR9, TLR2, TLR6, TLR3, TLR4, MAL, MYD88, TBK1, IRAK1, IRF3, IRF5, TNF

Caption: Toll-like receptor (TLR) signaling. All TLRs are transmembrane proteins with a large extra-cellular domain containing leucine-rich repeats and a unique cytoplasmic Toll/IL-1 receptor (TIR) domain. TLRs exist in dimmers, and all TLR family members, except TLR3, signal through the key adaptor myeloid differentiation primary-response gene 88 (MyD88) to recruit downstream interleukin (IL)-1 receptor-associated kinases (IRAKs). In some TLR signaling, such as TLR2 and TLR4, MyD88 adaptor-like protein (Mal) is required for recruiting MyD88 to their receptors, whereas in others, such as TLR5, TLR7, TLR9, and TLR11, Mal is not required. TLR1 and TLR2 or TLR2 and TLR6 form heterodimers that signal through Mal/MyD88. TLR3 signals through the adaptor TIR-domain-containing adaptor protein inducing interferon-β (IFN-β)-mediated transcription-factor (Trif), which recruits and activates TNF receptor-associated factor-family member-associated NF-κB activator-binding kinase 1 (TBK1). In addition to Mal/MyD88-dependent pathway, TLR4 can also signal through a MyD88-independent pathway that activates TBK1 via Trif-related adaptor molecule (TRAM)-Trif-dependent mechanism. TLR5, TLR7/8, TLR9, and TLR11 use only MyD88 as its signaling adaptor. These kinases ultimately activate transcription factors such as nuclear factor-κB (NF-κB) and IFN regulatory factor (IRFs), which result in production of various proinflammatory cytokines such as tumor necrosis factor (TNF), ILs, and IFNs.
